PDPK1-PPARG complex
Homo sapiens, CORUM

3T3-L1 preadipocytes transfected with either PDK1 or PPARG exhibit adipocyte differentiation in the presence of rosiglitazone, and expression of both proteins produce a synergistic effect. Using luciferase reporter gene experiments, it was shown that the (non-FDA approved) PPARG agonist GW7845 increases transcription activation activity of the PDPK1-PPARG complex. Formation of the PDPK1-PPARG complex is ligand-dependent.

Synonyms: PDK1-PPARG complex
Functions: nucleus; cellular response to hormone stimulus; positive regulation of DNA-templated transcription; regulation of adipose tissue development
Drugs: Using adipocyte differentiation experiments in 3T3-L1 preadipocytes, it was shown that rosiglitazone increases the adipocyte differentiation activity of the PDPK1-PPARG complex (PMID: 16150867).
Cell line: HEK293 cells
Purification: coimmunoprecipitation; chromatin immunoprecipitation assay
Reference: PMID 16150867

Subunits (2):
- PDPK1 (3-phosphoinositide dependent protein kinase 1): 3-phosphoinositide-dependent protein kinase 1
- PPARG (peroxisome proliferator activated receptor gamma): Peroxisome proliferator-activated receptor gamma
